Tetrahydrobiopterin in Plasmodium berghei
Subsystem of iAM_Pb448, a genome-scale metabolic model of Plasmodium berghei. It holds 2 reactions and 1 gene.
The model file names no subsystems; reactions are grouped by the subsystem or pathway that their identifiers have in BiGG, VMH, KEGG or MetaCyc, so a group may be only a fragment of its pathway.

1. 6-pyruvoyltetrahydropterin synthase (PTHPS), EC 4.2.3.12
   2-Amino-4-hydroxy-6-(erythro-1,2,3-trihydroxypropyl)dihydropteridine triphosphate => 6-Pyruvoyl-5,6,7,8-tetrahydropterin + Inorganic triphosphate  (cytosol)
   Genes: PBANKA_112670
   Rhea 22050, 22051; KEGG R04286; MetaNetX MNXR141260

2. Sepiapterin reductase (SPR), EC 1.1.1.153
   6-Pyruvoyl-5,6,7,8-tetrahydropterin + 2 H+ + 2 NADPH => 2 NADP+ + Tetrahydrobiopterin  (cytosol)
   Rhea 32629, 24741; KEGG R08208; MetaNetX MNXR138834